MNXR165124: reaction in the MetaNetX namespace

Reaction: H(+) + ADP + a [beta-tubulin]-(alpha-L-glutamyl-gamma-L-glutamyl)-L-glutamate + phosphate = ATP + L-glutamate + gamma-L-glutamyl-L-glutamate residue
Mass and charge balanced.
Compounds:
- H(+) (MNXM1; mnx:PROTON), H, charge 1, SMILES [H+]
- ADP (MNXM40333; chebi:456216), C10H12N5O10P2, charge -3, SMILES NC1=NC=NC2=C1N=CN2[C@@H]1O[C@H](COP(=O)([O-])OP(=O)([O-])[O-])[C@@H](O)[C@H]1O
- a [beta-tubulin]-(alpha-L-glutamyl-gamma-L-glutamyl)-L-glutamate (MNXM743795; metacycM:Beta-tubulin-a-Glu-g-Glu-Glu), C15H18N3O9*2, charge -3, SMILES [*]N[C@@H](CCC(=O)N[C@@H](CCC(=O)[O-])C(=O)N[C@@H](CCC(=O)[O-])C(=O)[O-])C([*])=O
- phosphate (MNXM9; chebi:43474), HO4P, charge -2, SMILES [H]OP(=O)([O-])[O-]
- ATP (MNXM3; chebi:30616), C10H12N5O13P3, charge -4, SMILES NC1=NC=NC2=C1N=CN2[C@@H]1O[C@H](COP(=O)([O-])OP(=O)([O-])OP(=O)([O-])[O-])[C@@H](O)[C@H]1O
- L-glutamate (MNXM741173; chebi:29985), C5H8NO4, charge -1, SMILES [NH3+][C@@H](CCC(=O)[O-])C(=O)[O-]
- gamma-L-glutamyl-L-glutamate residue (MNXM743110; chebi:143622), C10H12N2O6*2, charge -2, SMILES [*]N[C@@H](CCC(=O)N[C@@H](CCC(=O)[O-])C(=O)[O-])C([*])=O

The same reaction in each source database:
- MetaCyc RXN-20877: a [beta-tubulin]-(gamma-L-glutamyl)-L-glutamate + ATP + L-glutamate => a [beta-tubulin]-(alpha-L-glutamyl-gamma-L-glutamyl)-L-glutamate + ADP + phosphate + H+
- MetaCyc RXN-20881: a [tubulin]-gamma-L-glutamyl-L-glutamate + ATP + L-glutamate => a [tubulin]-(alpha-glutamyl-gamma-L-glutamyl)-L-glutamate + ADP + phosphate + H+
